EC 1.3.1.91: tRNA-dihydrouridine20 synthase [NAD(P)+] (BRENDA)
Synonyms: dihydrouridine synthase, dihydrouridine synthase 2, dihydrouridine synthase C, Dus, DUS 2, DUS2, Dus2p, DusC, EcoDusC, hDUS2, HsDus2, SMM1, tRNA-dihydrouridine synthase 2

Protein:
- Saccharomyces cerevisiae [Bou-Nader 2018]
- A0A084EMY4; Mycoplasma capricolum subsp. capricolum, Mycoplasma capricolum subsp. capricolum ATCC 14323 [Faivre 2021]
- DUS2 (Q9NX74); Homo sapiens [Kato 2005, Whelan 2015, Bou-Nader 2015, Bou-Nader 2018]
- dusA (P32695); Escherichia coli [BRENDA reference 765481]
- dusC (P33371); Escherichia coli [Chen 2013]
- SMM1 (P53720); Saccharomyces cerevisiae [Xing 2004, Rider 2009, Xing 2002]

Reaction and mechanism:
- 5,6-dihydrouracil20 in tRNA + NAD(P)+ = uracil20 in tRNA + NAD(P)H + H+ (Dus proteins adopt a common substrate recognition mechanism using an adapter molecule, whereas the manner of tRNA binding is diverse); Escherichia coli [Chen 2013]
- 5,6-dihydrouracil20 in tRNA + NAD(P)+ = uracil20 in tRNA + NAD(P)H + H+ (dsRNA binding mode, modeling); Homo sapiens [Bou-Nader 2015]

Natural substrates and products:
- uracil in tRNA + NAD(P)H + H+ -> 5,6-dihydrouracil in tRNA + NAD(P)+; Saccharomyces cerevisiae [Xing 2002]
- uracil17 in tRNA + NADPH + H+ -> 5,6-dihydrouracil17 in tRNA + NADP+; Mycoplasma capricolum subsp. capricolum, Mycoplasma capricolum subsp. capricolum ATCC 14323 [Faivre 2021]
- uracil20 in tRNA + NAD(P)H + H+ -> 5,6-dihydrouracil20 in tRNA + NAD(P)+; Homo sapiens [Whelan 2015, Bou-Nader 2015]
- uracil20 in tRNA + NAD(P)H + H+ -> 5,6-dihydrouracil20 in tRNA + NAD(P)+ (the enzyme specifically modifies uracil20 in tRNA, e.g. tRNALeu(CAA) and tRNATyr); Saccharomyces cerevisiae [Xing 2004]
- uracil20 in tRNA + NADH + H+ -> 5,6-dihydrouracil20 in tRNA + NAD+; Escherichia coli [BRENDA reference 765481]
- uracil20 in tRNA + NADPH + H+ -> 5,6-dihydrouracil20 in tRNA + NADP+; Saccharomyces cerevisiae, Homo sapiens, Mycoplasma capricolum subsp. capricolum, Mycoplasma capricolum subsp. capricolum ATCC 14323 [Bou-Nader 2018, Faivre 2021]
- uracil20a in tRNA + NADH + H+ -> 5,6-dihydrouracil20a in tRNA + NAD+; Escherichia coli [BRENDA reference 765481]
- uracil20a in tRNA + NADPH + H+ -> 5,6-dihydrouracil20a in tRNA + NADP+; Mycoplasma capricolum subsp. capricolum, Mycoplasma capricolum subsp. capricolum ATCC 14323 [Faivre 2021]

Substrates and products:
- no enzymatic activity ith tRNAAsp substrate; Homo sapiens [Bou-Nader 2015]
- tRNA recognition mechanism, overview; Escherichia coli [Chen 2013]
- more the enzyme it is not able to synthetize uracil16 in tRNA -> ?; Mycoplasma capricolum subsp. capricolum, Mycoplasma capricolum subsp. capricolum ATCC 14323 [Faivre 2021]
- uracil in bulk tRNA + NADH + H+ -> 5,6-dihydrouracil in bulk tRNA + NAD+ (the enzyme exhibits a clear preference for NADPH compared to NADH); Mycoplasma capricolum subsp. capricolum, Mycoplasma capricolum subsp. capricolum ATCC 14323 [Faivre 2021]
- uracil in bulk tRNA + NADPH + H+ -> 5,6-dihydrouracil in bulk tRNA + NADP+ (the enzyme exhibits a clear preference for NADPH compared to NADH); Mycoplasma capricolum subsp. capricolum [Faivre 2021]
- uracil in pre-tRNALeu + NAD(P)H + H+ -> 5,6-dihydrouracil in pre-tRNALeu + NAD(P)+; Saccharomyces cerevisiae [Xing 2002]
- uracil in pre-tRNATyr + NAD(P)H + H+ -> 5,6-dihydrouracil in pre-tRNATyr + NAD(P)+; Saccharomyces cerevisiae [Xing 2002]
- uracil in tRNA + NAD(P)H + H+ <=> 5,6-dihydrouracil in tRNA + NAD(P)+ (the enzyme is specific for the proR hydrogen of NADPH. Cys117 is very important for the reduction of tRNA); Saccharomyces cerevisiae [Rider 2009]
- uracil20 in tRNA + NAD(P)H + H+ -> 5,6-dihydrouracil20 in tRNA + NAD(P)+ (e.g. tRNALeu(CAA) and tRNATyr); Saccharomyces cerevisiae [Xing 2004]

Cofactors:
- FAD (flavin-dependent enzyme); Saccharomyces cerevisiae [Rider 2009]
- FAD (stimulates activity); Saccharomyces cerevisiae [Xing 2002]
- FMN; Saccharomyces cerevisiae, Homo sapiens, Escherichia coli [Bou-Nader 2018, BRENDA reference 765481]
- FMN (the flavin cofactor is involved in the reduction of uridine, FMN binding site structure, overview. HsDus2dusD binds the FMN cofactor non-covalently at the C-terminal end of the beta-barrel, above beta-strands 1 and 8); Homo sapiens [Bou-Nader 2015]
- NAD(P)H; Homo sapiens [Whelan 2015]
- NAD(P)H (binds to the catalytic domain); Homo sapiens [Bou-Nader 2015]
- NADH; Mycoplasma capricolum subsp. capricolum [Faivre 2021]
- NADPH; Saccharomyces cerevisiae, Homo sapiens, Escherichia coli [Bou-Nader 2018, BRENDA reference 765481]
- NADPH (most effective cofactor); Mycoplasma capricolum subsp. capricolum [Faivre 2021]

Metals and ions:
- Mg2+ (2 mM used in assay conditions); Escherichia coli [BRENDA reference 765481]

KM:
- Michaelis-Menten kinetics; Homo sapiens [Bou-Nader 2015]

kcat:
- kinetics of reductive and oxidative half-reactions; Saccharomyces cerevisiae [Rider 2009]

Function:
- residues that participate in binding to the adapter molecule in EcoDusC are Asn95, Lys139, Arg141, His168 and Arg170. The catalytic cysteine residue is Cys98; Escherichia coli [Chen 2013]
- tRNA binding and the active site structure, overview; Homo sapiens [Whelan 2015]
- the catalytic domain binds selectively NADPH but cannot reduce uridine in the absence of the dsRNA binding domain (dsRBD). HsDus2 catalytic domain structure, overview; Homo sapiens [Bou-Nader 2015]
- evolution (In humans, there are four Dus enzymes. The hDus2 subfamily is proposed to specifically modify U20. The overall fold of the human Dus2 is similar to that of bacterial enzymes, but has a larger recognition domain and a unique three-stranded antiparallel beta-sheet insertion into the catalytic domain that packs next to the recognition domain, contributing to domain-domain interactions); Homo sapiens [Whelan 2015]
- evolution (comparison of structure and substrate recognition mechanisms of Thermus thermophilus Dus and Escherichia coli Dus enzymes, overview); Escherichia coli [Chen 2013]
- evolution (while in Dus enzymes from bacteria, plants and fungi, tRNA binding is essentially achieved by the alpha-helical domain, in HsDus2 this function is carried out by the dsRNA binding domain (dsRBD)); Homo sapiens [Bou-Nader 2015]
- malfunction (a small interfering RNA against hDUS2 transfected into NSCLC cells suppresses expression of the gene, reduces the amount of dihydrouridine in tRNA molecules, and suppresses growth); Homo sapiens [Kato 2005]
- malfunction (increased expression of human dihydrouridine synthase 2 (hDus2) is linked to pulmonary carcinogenesis, while its knockdown decreases cancer cell line viability); Homo sapiens [Whelan 2015]
- malfunction (yeast extract from a dus1-DELTA strain is completely defective in modification of yeast pre-tRNAPhe); Saccharomyces cerevisiae [Xing 2002]
- physiological function (dihydrouridine is produced by dihydrouridine synthase (Dus) by enzymatic reduction of the C5-C6 bond in uridine); Homo sapiens [Whelan 2015]
- physiological function (formation of dihydrouridine in yeast cytoplasmic tRNAs is carried out by a family of four dihydrouridine synthases (Dus1p, Dus2p, Dus3p, and Dus4p), each acting at specific positions in tRNAs. Dus1p modifies U16 and U17, Dus2p modifies U20, Dus3p modifies U47, and Dus4p modifies U20a and U20b. These four proteins are responsible for all dihydrouridine modification of cytoplasmic tRNAs in yeast); Saccharomyces cerevisiae [Xing 2004]
- physiological function (in tRNA, dihydrouridine is a conserved modified base generated by the post-transcriptional reduction of uridine. Formation of dihydrouridine 20, located in the D-loop, is catalyzed by dihydrouridine synthase 2 (Dus2). Full-length HsDus2 but not its Dus domain complements a DELTAdus2 yeast strain by catalyzing formation of dihydrouridine20); Homo sapiens [Bou-Nader 2015]

Expression:
- up-regulated (upregulation of hDUS2 is a relatively common feature of pulmonary carcinogenesis); Homo sapiens [Kato 2005]

Localisation:
- endoplasmic reticulum; Homo sapiens [Kato 2005]

Source tissue:
- lung cancer cell (isozyme Dus2 is upregulated); Homo sapiens [Bou-Nader 2015]
- non-small cell lung adenocarcinoma cell line (overexpression of hDUS2 in nonsmall cell lung carcinomas is identified by analysis of the gene-expression profiles); Homo sapiens [Kato 2005]
- non-small cell lung cancer cell (elevated hDus2 mRNA and protein levels); Homo sapiens [Whelan 2015]

Variants:
- siRNA-dependent knockdown of hDus2 decreases colony formation and cell viability of non-small cell lung cancer cells, while hDus2 immunohistochemical staining correlated with patient survival; Homo sapiens [Whelan 2015]
- C117A (rate constant is 1600fold lower than the rate constant of the wild-type enzyme); Saccharomyces cerevisiae [Rider 2009]
- E294K (the mutation increases the tRNA binding affinity and dihydrouridine activity compared to the wild type enzyme); Homo sapiens [Bou-Nader 2018]
- E294K/Q305K (the mutation increases the tRNA binding affinity and dihydrouridine activity compared to the wild type enzyme); Homo sapiens [Bou-Nader 2018]
- Q305K (the mutation increases the tRNA binding affinity and dihydrouridine activity compared to the wild type enzyme); Homo sapiens [Bou-Nader 2018]

Subunits:
- the N-terminal catalytic domain contains the flavin cofactor involved in the reduction of uridine. The second module is the conserved alpha-helical domain known as the tRNA binding domain in HsDus2 homologues. It is connected via a flexible linker to an unusual extended version of a dsRNA binding domain (dsRBD). The catalytic domain binds selectively NADPH but cannot reduce uridine in the absence of the dsRBD. Domain architecture of HsDus2, enzyme MALDI peptide mass finger printing analysis, overview; Homo sapiens [Bou-Nader 2015]
- the enzyme is composed of two domains: an N-terminal catalytic domain and a C-terminal tRNA-binding domain; Escherichia coli [Chen 2013]
- three-dimensional structure analysis of wild-type and selenomethionine-labeled hDus2 catalytic and tRNA-recognition domains, and modeling, overview; Homo sapiens [Whelan 2015]
- x * 43000, SDS-PAGE; Saccharomyces cerevisiae [Rider 2009]
- x * 55000, about, recombinant enzyme, SDS-PAGE; Homo sapiens [Bou-Nader 2015]
- monomer (1 * 32000, SDS-PAGE); Mycoplasma capricolum subsp. capricolum [Faivre 2021]

Molecular weight:
- 43000 Da (x * 43000, SDS-PAGE); Saccharomyces cerevisiae [Rider 2009]

pH optimum:
- 7.5 (assay at); Homo sapiens [Bou-Nader 2015]
- 8 (assay at); Saccharomyces cerevisiae [Xing 2002]

Temperature optimum:
- 25 °C (assay at); Homo sapiens [Bou-Nader 2015]
- 30 °C (assay at); Saccharomyces cerevisiae [Xing 2002]
- 37 °C (assay at); Saccharomyces cerevisiae [Rider 2009]

Crystal structure:
- mutant enzyme E294K, vapor diffusion method, using 30% (w/v) PEG 2000 MME, 200 mM ammonium sulfate, and 50 mM sodium acetate pH 5.5. Mutant enzyme E294K/Q305K, vapor diffusion method, using 30% (w/v) PEG 2000 MME, 200 mM ammonium sulfate, and 50 mM sodium acetate pH 5.0. Mutant enzyme Q305K, vapor diffusion method, using 2.2 M ammonium sulfate; Homo sapiens [Bou-Nader 2018]
- purified recombinant catalytic HsDus2dusD domain and tRNA binding domain HsDus2dsRBD (Glu347-Lys451), by hanging drop vapor diffusion method, at 19°C, X-ray diffraction structure determination and crystal structure analysis, PDB IDs 4WFS and 4WFT; Homo sapiens [Bou-Nader 2015]
- purified recombinant hDus2 catalytic and tRNA-recognition domains (residues 1-340), sitting drop vapour diffusion method, 300 nl of 10 mg/ml protein in 20 mM Tris, pH 8.0, 100 mM NaCl, 5 mM imidazole, and 5 mM DTT, are mixed with 0. 54 ml of reservoir solution containing 0.1 M MES-malic acid-Tris, pH 4.0, and 25% w/v PEG 1500, 2 days, 19°C, X-ray diffraction structure determination and analysis by single-wavelength anomalous diffraction at 1.9 A resolution, automated molecular replacement with different search models, and modeling; Homo sapiens [Whelan 2015]
- purified recombinant His-tagged and SeMet-labeled DusC, sitting drop vapour diffusion method, mixing of 200 nl of about 10 mg/ml of protein in 20 mM HEPES, pH 7.6, 1 mM MgCl2, 200 mM KCl, 7 mM 2-mercaptoethanol, and 10% glycerol, with 200 nl of reservoir solution containing 0.1 M Tris, pH 7.9, 0.2 M sodium acetate, and 12% PEG 4000 for the wild-type enzyme and 0.1 M imidazole, pH 8.0, 15% v/v 2-propanol, and 20% v/v glycerol for the SeMet-labeled enzyme, X-ray diffraction structure determination and analysis at 2.1 A resolution; Escherichia coli [Chen 2013]
- vapor diffusion method, using 1.6 M lithium sulfate and 100 mM HEPES pH 7.5; Escherichia coli [BRENDA reference 765481]

Cloning:
- expressed in Escherichia coli BL21(DE3) cells; Saccharomyces cerevisiae, Homo sapiens, Escherichia coli [Bou-Nader 2018, BRENDA reference 765481]
- expressed in Escherichia coli BL21DE3 Star cells; Mycoplasma capricolum subsp. capricolum [Faivre 2021]
- expression in Escherichia coli; Saccharomyces cerevisiae [Xing 2002]
- expression in Escherichia coli. There is a higher proportion of tRNAGly in Escherichia coli expressinf DUS2; Saccharomyces cerevisiae [Rider 2009]
- recombinant expression of His-tagged enzyme as wild-type and selenomethionine-labeled proteins in Escherichia coli strains BL21(DE3) and B834 (DE3), respectively; Escherichia coli [Chen 2013]
- recombinant expression of His-tagged enzyme, functional complementation of an enzyme-deficient Saccharomyces cerevisiae mutant by expression of enzyme domains HsDus2dusD and HsDus2dsRBD, both domains are required for activity; Homo sapiens [Bou-Nader 2015]
- recombinant expression of wild-type and selenomethionine-labeled hDus2 1-340 fragment, comprising the hDus2 catalytic and tRNA-recognition domains, in Escherichia coli strains BL21(DE3) and B834(DE3), respectively; Homo sapiens [Whelan 2015]

Purification:
- HiTrap column chromatography and Superdex S200 gel filtration; Mycoplasma capricolum subsp. capricolum [Faivre 2021]
- Ni-NTA column chromatography and Superdex 200 gel filtration; Escherichia coli [BRENDA reference 765481]
- Ni-NTA column chromatography and Superdex S200 gel filtration; Saccharomyces cerevisiae, Homo sapiens [Bou-Nader 2018]
- recombinant enzyme; Saccharomyces cerevisiae [Xing 2002]
- recombinant His-tagged enzyme by nickel affinity chromatography and gel filtration; Homo sapiens [Bou-Nader 2015]
- recombinant His-tagged wild-type and selenomethionine-labeled enzymes from Escherichia coli cell-free extract (centrifugation at 40000 x g) by nickel affinity chromatography, dialysis, heparin affinity chromatography, and gel filtration; Escherichia coli [Chen 2013]
- recombinant wild-type and selenomethionine-labeled hDus2 1-340 fragment, comprising the hDus2 catalytic and tRNA-recognition domains, from Escherichia coli strains BL21(DE3) and B834(DE3), respectively; Homo sapiens [Whelan 2015]

Application:
- diagnostics (the enzyme defined as an independent prognostic factor for the development of non-small cell lung cancer cells); Homo sapiens [Whelan 2015]
- medicine (the enzyme may serve as a valuable target for therapeutic intervention in pulmonary carcinogenesis); Homo sapiens [Whelan 2015]
- medicine (upregulation of hDUS2 is a relatively common feature of pulmonary carcinogenesis. Selective suppression of hDUS2 enzyme activity and/or inhibition of formation of the hDUS2-tRNA synthetase complex could be a promising therapeutic strategy for treatment of many lung cancers. Significant association between higher levels of hDUS2 in tumors and poorer prognosis of lung cancer patients); Homo sapiens [Kato 2005]

Names used:
- dihydrouridine synthase; Homo sapiens, Saccharomyces cerevisiae, Mycoplasma capricolum subsp. capricolum [Whelan 2015, Bou-Nader 2018, Faivre 2021]
- dihydrouridine synthase 2; Saccharomyces cerevisiae, Homo sapiens [Rider 2009, Whelan 2015, Bou-Nader 2015]
- dihydrouridine synthase C; Escherichia coli [Chen 2013]
- Dus; Homo sapiens [Whelan 2015]
- DUS 2; Saccharomyces cerevisiae [Rider 2009]
- DUS2; Homo sapiens [Bou-Nader 2015, Bou-Nader 2018]
- Dus2p; Saccharomyces cerevisiae [Xing 2004, Xing 2002, Bou-Nader 2018]
- DusA (isoform); Escherichia coli [BRENDA reference 765481]
- DusB; Mycoplasma capricolum subsp. capricolum [Faivre 2021]
- DusC; Escherichia coli [Chen 2013]
- EcoDusC; Escherichia coli [Chen 2013]
- hDUS2; Homo sapiens [Kato 2005, Whelan 2015]
- HsDus2; Homo sapiens [Bou-Nader 2015]
- SMM1; Saccharomyces cerevisiae [Xing 2002]
- tRNA-dihydrouridine synthase 2; Saccharomyces cerevisiae [Xing 2004, Xing 2002]
- tRNA-dihydrouridine synthases; Escherichia coli [BRENDA reference 765481]

References:
[Kato 2005] Kato, T.; Daigo, Y.; Hayama, S.; Ishikawa, N.; Yamabuki, T.; Ito, T.; Miyamoto, M.; Kondo, S.; Nakamura, Y. A novel human tRNA-dihydrouridine synthase involved in pulmonary carcinogenesis (2005), Cancer Res., 65, 5638-5646.
[Xing 2004] Xing, F.; Hiley, S.L.; Hughes, T.R.; Phizicky, E.M. The specificities of four yeast dihydrouridine synthases for cytoplasmic tRNAs (2004), J. Biol. Chem., 279, 17850-17860.
[Rider 2009] Rider, L.W.; Ottosen, M.B.; Gattis, S.G.; Palfey, B.A. Mechanism of dihydrouridine synthase 2 from yeast and the importance of modifications for efficient tRNA reduction (2009), J. Biol. Chem., 284, 10324-10333.
[Xing 2002] Xing, F.; Martzen, M.R.; Phizicky, E.M. A conserved family of Saccharomyces cerevisiae synthases effects dihydrouridine modification of tRNA (2002), RNA, 8, 370-381.
[Whelan 2015] Whelan, F.; Jenkins, H.T.; Griffiths, S.C.; Byrne, R.T.; Dodson, E.J.; Antson, A.A. From bacterial to human dihydrouridine synthase automated structure determination (2015), Acta Crystallogr. Sect. D, 71, 1564-1571 .
[Chen 2013] Chen, M.; Yu, J.; Tanaka, Y.; Tanaka, M.; Tanaka, I.; Yao, M. Structure of dihydrouridine synthase C (DusC) from Escherichia coli (2013), Acta Crystallogr. Sect. F, 69, 834-838 .
[Bou-Nader 2015] Bou-Nader, C.; Pecqueur, L.; Bregeon, D.; Kamah, A.; Guerineau, V.; Golinelli-Pimpaneau, B.; Guimaraes, B.G.; Fontecave, M.; Hamdane, D. An extended dsRBD is required for post-transcriptional modification in human tRNAs (2015), Nucleic Acids Res., 43, 9446-9456 .
[Bou-Nader 2018] Bou-Nader, C.; Bregeon, D.; Pecqueur, L.; Fontecave, M.; Hamdane, D. Electrostatic potential in the tRNA binding evolution of dihydrouridine synthases (2018), Biochemistry, 57, 5407-5414 .
[BRENDA reference 765481] BRENDA reference 765481 
[Faivre 2021] Faivre, B.; Lombard, M.; Fakroun, S.; Vo, C.; Goyenvalle, C.; Guerineau, V.; Pecqueur, L.; Fontecave, M.; De Crecy-Lagard, V.; Bregeon, D.; Hamdane, D. Dihydrouridine synthesis in tRNAs is under reductive evolution in Mollicutes (2021), RNA Biol., 18, 2278-2289 .